# C1b-C1x:O1a+*-*+C1y:C1z-C1z; C1x-C1y:*-C1x:C1x+C1y-C1x+C2x; C1x-C1y:*-C1z:C2y+N1y-C2y+N1y; C1y-C2x:C1z-*:C1x+C2y-C1y+C2y; C1z-C1z:C1y+*-*+C1y:C1b+C7a+C8y-C1x+C7a+C8y; C2b-C1b:*-*:C1a+C2y-C1a+C2y
KEGG reaction class RC02025 (atom-type changes at the reaction centre, the different atoms and the matched atoms)

Substrate-product pairs
  Catharanthine / Stemmadenine

Reactions
  Stemmadenine <=> Catharanthine (R05854)

Pathways
  Indole alkaloid biosynthesis (rn00901)
  Biosynthesis of secondary metabolites (rn01110)
